MetaCyc pathway class: Alcohol Degradation

ModelSEED biochemistry holds 48 reactions in this class.

Broader classes: Degradation/Utilization/Assimilation

Narrower classes: 2,3-Butanediol Degradation; Ethanol Degradation; Glycerol Degradation

Pathways whose reactions all fall in this class (29):
- (R,R)-butanediol biosynthesis (2 reactions)
- (R,R)-butanediol degradation (2 reactions)
- (S)-propane-1,2-diol degradation (5 reactions)
- (S,S)-butanediol biosynthesis (1 reactions)
- (S,S)-butanediol degradation (1 reactions)
- acetaldehyde biosynthesis I (1 reactions)
- acetate conversion to acetyl-CoA (1 reactions)
- cyclohexanol degradation (5 reactions)
- ethanol degradation I (2 reactions)
- ethanol degradation II (3 reactions)
- ethanol degradation III (4 reactions)
- ethanol degradation IV (3 reactions)
- ethylene glycol degradation (2 reactions)
- formaldehyde oxidation III (mycothiol-dependent) (3 reactions)
- formaldehyde oxidation IV (thiol-independent) (1 reactions)
- glycerol and glycerophosphodiester degradation (3 reactions)
- glycerol degradation I (2 reactions)
- glycerol degradation II (2 reactions)
- glycerol degradation III (2 reactions)
- glycerol degradation V (2 reactions)
- glycerophosphodiester degradation (2 reactions)
- glycolate and glyoxylate degradation I (4 reactions)
- glycolate and glyoxylate degradation II (2 reactions)
- methanol oxidation to carbon dioxide (6 reactions)
- methanol oxidation to formaldehyde II (1 reactions)
- phytol degradation (4 reactions)
- polyvinyl alcohol degradation (3 reactions)
- superpathway of glycerol degradation to 1,3-propanediol (4 reactions)
- superpathway of glycol metabolism and degradation (7 reactions)